Protein complexes predicted from mass spectrometry experiments, hu.MAP 3.0, confidence level 3 of 6 (1 is the highest)
Organism: Homo sapiens
Each line gives the genes, then the name.

GADD45B, GADD45A, MAP3K4 -> Complex 07720.1
UBE2B, SLF2, RAD18 -> Complex 07721.1
VAPB, ACBD5, PITPNM2, SLC39A8 -> Complex 07722.1
DNM1L, CHMP4C -> Complex 07723.1
CLK1, CLK2, NCBP1, SRSF12, YTHDC1, LUC7L2 -> Complex 07724.1
PFDN1, PDCL, WDR86, PDCL2, ACTRT1, ACTRT3, PDCL3 -> Complex 07725.1
TMEM129, SLC35E2B, KCNA2, PAQR4, SLC44A5, SLC12A5, KCNQ5 -> Complex 07726.1
ORC2, H2AJ, ORC6 -> Complex 07727.1
TTC39A, PTRHD1, CRELD1, P2RY12 -> Complex 07728.1
CYP24A1, SUSD4, HSD17B8, MOCOS -> Complex 07729.1
PNLIP, ZNF787 -> Complex 07730.1
HTRA1, REG4, OPTC -> Complex 07731.1
UBAC2, SLC38A2 -> Complex 07732.1
KIF20A, TPR, MAD2L1, MAD2L1BP, PRMT2IP, EPM2AIP1, PYROXD1, PYM1, MAD1L1 -> Complex 07733.1
DYNC1I1, DYNC1LI2, DYNLL1, MORC3, ZNF710, DYNLL2, ZNF608 -> Complex 07734.1
RIOK3, RBM10, AGGF1, PCNP, TRIR -> Complex 07735.1
WDFY3, TRPM6 -> Complex 07736.1
CASC3, NUFIP2, GPATCH8 -> Complex 07737.1
TSC22D2, MYO7A, TSC22D1, TSC22D3, NRBP2, NRBP1 -> Complex 07738.1
TMEM63A, AP3S2, SLC75A1, AGTRAP -> Complex 07739.1
ALDH1A2, CA4, OR3A1, ANKRD33, METTL6 -> Complex 07740.1
LETM2, DYNLT4, DYNLT2B -> Complex 07741.1
HTR3E, ARL6IP5, ZDHHC22, PRRT1 -> Complex 07742.1
OR2A4, HPGD, EPHX2, PTK6, TPRG1, KCTD4, TPPP3, SLC6A14 -> Complex 07743.1
KLHL28, KLHL9, KLHL13, USP25 -> Complex 07744.1
GNB3, GNGT1, GNA12 -> Complex 07745.1
MTOR, VSIG2, XPO6 -> Complex 07746.1
POR, CYB5R2, RHCG, RNF115 -> Complex 07747.1
RNGTT, POLR2E, SETX -> Complex 07748.1
SUPT5H, POLR2D, RECQL5, GTF2F2, POLR2C, LMO2, POLR2B, POLR2I, POLR2J, POLR2G, SUPT4H1, ELOA, RPRD2, POLR2M, CDC73, CTR9, SUPT6H, RPAP2, PAF1, LEO1, RPRD1A, OR4K3, IWS1, POLR2J2, SKIC8, RPRD1B, ASB6, CTDP1 -> Complex 07749.1
LARGE1, PLAUR, EOGT -> Complex 07750.1
CDH3, FAM171A1, PCDH19, DCHS1, PCDH9, PCDH18, CELSR3, PCDH10, PCDHB2, PCDHGB1 -> Complex 07751.1
ARSA, GALNS, SUMF1 -> Complex 07752.1
ARHGAP21, RACGAP1 -> Complex 07753.1
SLC12A8, C5AR1, TTC39A, PAQR7, TTYH2, XKR8 -> Complex 07754.1
ALKBH5, CCDC9B, C19orf47, RBM33, THOC1, CAAP1, RBM27 -> Complex 07755.1
RO60, ACSL1, PEX3, BDH1 -> Complex 07756.1
SOD3, ABCC10, ECSIT, COA1 -> Complex 07757.1
TMEM72, MFSD11, TMEM41B -> Complex 07758.1
SLC25A38, MRAP2 -> Complex 07759.1
